# gentamicin-X2/G418 6'-oxidase
KEGG ortholog K20595
Symbol: genQ, gacJ, gntX

Reactions catalysed:
Gentamicin X2 + FAD <=> 6'-Oxogentamicin X2 + FADH2 (R11295)
Antibiotic G-418 + FAD <=> 6'-Oxo-G418 + FADH2 (R11296)

Pathways:
Neomycin, kanamycin and gentamicin biosynthesis (map00524)
Biosynthesis of secondary metabolites (map01110)

Cross-references:
COG: COG2303

References:
Guo J et al. Specificity and promiscuity at the branch point in gentamicin biosynthesis. Chem Biol 21:608-18 (2014) doi:10.1016/j.chembiol.2014.03.005
